YCR087C-A (SGD:S000007223)
GO-CAM causal activity model. Organism: Saccharomyces cerevisiae S288C.

Annotated activities:
- YCR087C-A has no recorded biological process [no data found: GO_REF:0000015]
- YCR087C-A has zinc ion binding [automatically integrated combinatorial: PMID 30358795]
Other statements:
- YCR087C-A (located in nucleolus) [high throughput direct assay: PMID 14562095]